Pathway: tRNA modification
Organism: Xanthomonas oryzae pv. oryzae (strain KACC10331 / KXO85)

Class: tRNA modification

Member: tRNA-cytidine(32) 2-sulfurtransferase, gene ttcA (XOO4416), UniProt Q5GUF3, EC 2.8.1.-
  cytidine(32) in tRNA + S-sulfanyl-L-cysteinyl-[cysteine desulfurase] + AH2 + ATP => 2-thiocytidine(32) in tRNA + L-cysteinyl-[cysteine desulfurase] + A + AMP + diphosphate + H(+) [RHEA:57048]
  Cofactors: Mg(2+), [4Fe-4S] cluster
  Location: Cytoplasm
  Function: Catalyzes the ATP-dependent 2-thiolation of cytidine in position 32 of tRNA, to form 2-thiocytidine (s(2)C32). The sulfur atoms are provided by the cysteine/cysteine desulfurase (IscS) system.
  Evidence for the pathway: by sequence model
